Organism: Homo sapiens
Location: Cell membrane; Multi-pass membrane protein
General function: Involved in G-protein coupled receptor activity
Specific function: Receptor for glutamate. The activity of this receptor is mediated by a G-protein that activates a phosphatidylinositol- calcium second messenger system. May participate in the central action of glutamate in the CNS, such as long-term potentiation in the hippocampus and long-term depression in the cerebellum
Domains: ANF_receptor (PF01094), 7tm_3 (PF00003), GluR_Homer-bdg (PF10606), NCD3G (PF07562)

## Associated metabolites
Calcium; L-Glutamic acid (PMID 17360958, 16751798, 17331504); Acamprosate (PMID 17139284, 17016423)

## Gene Ontology
Component: integral to membrane; intrinsic to membrane; membrane part; cell part
Function: g-protein coupled receptor activity; signal transducer activity; receptor activity; transmembrane receptor activity; molecular transducer activity
Process: g-protein coupled receptor protein signaling pathway; cell surface receptor linked signaling pathway; signaling pathway; signaling

## References
PMID 14574404, PMID 15489334, PMID 18187866, PMID 16959974, PMID 17053785, PMID 7476890, PMID 9076744, PMID 10945991

Protein: Metabotropic glutamate receptor 1 (gene GRM1, UniProt Q13255, HMDBP02215, locus 6q24); also called mGluR1